Peptidoglycan biosynthesis in Cereibacter sphaeroides
Subsystem of Imam2011_RhodobacterSphaeroides_MetabolicNetwork (BioModels MODEL1106220000), a genome-scale metabolic model of Cereibacter sphaeroides. It holds 15 reactions and 17 genes.

reaction | equation | compartment | EC | gene rule | PMID
UDP-N-acetylglucosamine 1-carboxyvinyltransferase | Phosphoenolpyruvate + UDP-N-acetyl-D-glucosamine <-> UDP-N-acetyl-3-(1-carboxyvinyl)-D-glucosamine + Orthophosphate | cytosol | - | RSP_0633 | -
UDP-N-acetylenolpyruvoylglucosamine reductase | UDP-N-acetylmuramate + NAD <-> UDP-N-acetyl-3-(1-carboxyvinyl)-D-glucosamine + NADH + H | cytosol | - | RSP_2110 | -
UDP-N-acetylmuramate--L-alanine ligase | ATP + UDP-N-acetylmuramate + L-Alanine <-> ADP + Orthophosphate + UDP-N-acetylmuramoyl-L-alanine + H | cytosol | - | RSP_2108 | -
UDP-N-acetylmuramoyl-L-alanyl-D-glutamate synthetase | ATP + UDP-N-acetylmuramoyl-L-alanine + D-Glutamate <-> ADP + Orthophosphate + UDP-N-acetylmuramoyl-L-alanyl-D-glutamate + H | cytosol | - | RSP_2103 | -
UDP-N-acetylmuramoylalanyl-D-glutamate--2,6-diaminopimelate ligase | ATP + UDP-N-acetylmuramoyl-L-alanyl-D-glutamate + meso-2,6-Diaminoheptanedioate <-> ADP + Orthophosphate + UDP-N-acetylmuramoyl-L-alanyl-D-gamma-glutamyl-meso-2,6- + H | cytosol | - | RSP_2099 | -
UDP-N-acetylmuramoyl-tripeptide--D-alanyl-D-alanine ligase | ATP + UDP-N-acetylmuramoyl-L-alanyl-D-gamma-glutamyl-meso-2,6- + D-Alanyl-D-alanine + 3 H <-> ADP + Orthophosphate + UDP-N-acetylmuramoyl-L-alanyl-D-glutamyl-6-carboxy-L-lysyl-D-alanyl-D-alanine | cytosol | - | RSP_2100 | -
phospho-N-acetylmuramoyl-pentapeptide-transferase | UDP-N-acetylmuramoyl-L-alanyl-D-glutamyl-6-carboxy-L-lysyl-D-alanyl-D-alanine + di-trans,poly-cis-Undecaprenylphosphate -> UMP + Undecaprenyl-diphospho-N-acetylmuramoyl-L-alanyl-D-glutamyl-meso- + 4 H | cytosol | - | RSP_2101 | -
phospho-N-acetylmuramoyl-pentapeptide-transferase | UDPMurAc(oyl-L-Ala-D-gamma-Glu-L-Lys-D-Ala-D-Ala) + di-trans,poly-cis-Undecaprenylphosphate <-> UMP + MurAc(oyl-L-Ala-D-gamma-Glu-L-Lys-D-Ala-D-Ala)-diphospho- | cytosol | - | RSP_2101 | -
RXN0585 | MurAc(oyl-L-Ala-D-gamma-Glu-L-Lys-D-Ala-D-Ala)-diphospho- + UDP-N-acetyl-D-glucosamine + 2 H <-> Undecaprenyl-diphospho-N-acetylmuramoyl-(N-acetylglucosamine)-L-alanyl-gamma-D-glutamyl-L-lysyl-D-alanyl-D-alanine + UDP | cytosol | - | RSP_2107 | -
undecaprenyldiphospho-muramoylpentapeptide beta-N-acetylglucosaminyltransferase | Undecaprenyl-diphospho-N-acetylmuramoyl-L-alanyl-D-glutamyl-meso- + UDP-N-acetyl-D-glucosamine <-> Undecaprenyl-diphospho-N-acetylmuramoyl-(N-acetylglucosamine)-L-alanyl-Dglutamyl-meso-2,6-diaminopimeloyl-D-alanyl-D-alanine + UDP + H | cytosol | - | RSP_2107 | -
peptidoglycan glycosyltransferase | Undecaprenyl-diphospho-N-acetylmuramoyl-(N-acetylglucosamine)-L-alanyl-Dglutamyl-meso-2,6-diaminopimeloyl-D-alanyl-D-alanine -> di-trans,poly-cis-Undecaprenyldiphosphate + [GlcNAc-(1->4)-Mur2Ac(oyl-L-Ala-g-D-Glu-A2pm-D-Ala-D-Ala)]n- | cytosol | - | RSP_2326 or RSP_2098 or RSP_2978 or RSP_1355 or RSP_0550 or RSP_0582 or RSP_1145 | -
undecaprenyl pyrophosphate phosphatase | di-trans,poly-cis-Undecaprenyldiphosphate + H2O -> di-trans,poly-cis-Undecaprenylphosphate + Orthophosphate + H | cytosol | - | RSP_1150 | -
RXN0586 | ATP + UDP-N-acetylmuramoyl-L-alanyl-D-glutamate + L-Lysine <-> ADP + Orthophosphate + UDP-N-acetylmuramoyl-L-alanyl-gamma-D-glutamyl-L-lysine + H | cytosol | - | RSP_2099 | -
UDP-N-acetylmuramoyl-tripeptide--D-alanyl-D-alanine ligase | ATP + UDP-N-acetylmuramoyl-L-alanyl-gamma-D-glutamyl-L-lysine + D-Alanyl-D-alanine <-> ADP + Orthophosphate + UDPMurAc(oyl-L-Ala-D-gamma-Glu-L-Lys-D-Ala-D-Ala) + H | cytosol | - | RSP_2100 | -
D-alanine--D-alanine ligase | ATP + 2 D-Alanine <-> ADP + Orthophosphate + D-Alanyl-D-alanine + H | cytosol | - | RSP_2111 | -